enhancer of polycomb-like protein
KEGG ortholog K11322
Symbol: EPC

## Pathways
ATP-dependent chromatin remodeling (map03082)

## Functional classification
KEGG Orthology (KO) > Brite Hierarchies > Protein families: genetic information processing > Chromosome and associated proteins
Chromosome and associated proteins > Eukaryotic type > Histone modification proteins > HAT complexes > TIP60 complex
Chromosome and associated proteins > Eukaryotic type > Histone modification proteins > HAT complexes > NuA4 complex

## Genes in model organisms
Homo sapiens (human): EPC2, EPC1
Mus musculus (house mouse): Epc1, Epc2
Drosophila melanogaster (fruit fly): E(Pc)
Caenorhabditis elegans (nematode): epc-1
Saccharomyces cerevisiae (budding yeast): EPL1
Arabidopsis thaliana (thale cress): AT1G16690, AT1G79020
Rattus norvegicus (rat): Epc1, Epc2, Epc2l1
Danio rerio (zebrafish): epc2, epc1b, epc1a
Schizosaccharomyces pombe (fission yeast): epl1
Oryza sativa japonica (Japanese rice): 4345317, 4346622

## References
Doyon Y et al. Structural and functional conservation of the NuA4 histone acetyltransferase complex from yeast to humans. Mol Cell Biol 24:1884-96 (2004) doi:10.1128/MCB.24.5.1884-1896.2004
